Ribosome-associated complex
Type: complex
Organism: Homo sapiens
Identifier: SIGNOR-C654
Members: DNAJC2, HSPA14

Targets:
- Ribosome-associated complex (complex) up-regulates the activity of 80S_cytosolic_ribosome (complex) by binding. PMID 16002468